Type: synthetic organic

Targets:
1. CaCC [ANO1] (inhibitor, inhibition, non-selective; human)
2. ClC-6 [CLCN6] (channel blocker, non-selective; pIC50 3.0; human)
3. ClC-7 [CLCN7] (channel blocker, non-selective; pIC50 4.4; human; PMID 20830208)
4. ClC-Ka [CLCNKA] (channel blocker, non-selective; human)
5. ClC-Kb [CLCNKB] (channel blocker, non-selective; human)
6. Maxi Cl- (channel blocker, non-selective; pIC50 4.4; human; PMID 20830208)
7. VRAC (channel blocker, non-selective; human)

Ligand: DIDS